Ortholog: N1-acetylpolyamine oxidase
KEGG ortholog K00308
Symbol: PAOX
EC: 1.5.3.13

Reactions catalysed
N1-Acetylspermine + Oxygen + H2O <=> Spermidine + 3-Acetamidopropanal + Hydrogen peroxide (R03899)
N1-Acetylspermidine + Oxygen + H2O <=> Putrescine + 3-Acetamidopropanal + Hydrogen peroxide (R09074)

Pathways
Peroxisome (map04146)

Functional classification
Enzymes > 1. Oxidoreductases > 1.5  Acting on the CH-NH group of donors > 1.5.3  With oxygen as acceptor > 1.5.3.13  N1-acetylpolyamine oxidase

Genes in model organisms
Homo sapiens (human): PAOX
Mus musculus (house mouse): Paox
Rattus norvegicus (rat): Paox
Danio rerio (zebrafish): 110440136, paox

Cross-references
GO: 0046592

References
Vujcic S et al. Genomic identification and biochemical characterization of the mammalian polyamine oxidase involved in polyamine back-conversion. Biochem J 370:19-28 (2003) PMID:12477380
